Pathway figure: Diabetes, insulin-mediated glucose metabolism and Sertoli/blood-testis barrier function
Paper: Diabetes, insulin-mediated glucose metabolism and Sertoli/blood-testis barrier function. Marco G. Alves, et al. Tissue Barriers. 2013 Apr 1;1(2):e23992. PMC3875609, F2

Caption: Figure 2. Schematic illustration of Sertoli cells (SCs) main metabolic pathways. The SCs are capable of consuming a variety fuels including glucose, lactate, fatty acids and aminoacids. Nevertheless, SCs actively metabolize glucose being the majority of it converted in lactate and not oxidized in the TCA cycle. The extracellular lactate and pyruvate are transported via the members of the family of proton-linked plasma membrane transporters that carry molecules having one carboxylate group, the monocarboxylate transporters (MCT4), while glucose is imported via specific members of the family of membrane proteins called glucose transporters (GLUT1 and GLUT3). Once glucose enters the glycolytic pathway, it is decomposed to pyruvate which can (a) be converted into lactate via lactate dehydrogenase, (b) be converted into alanine via alanine transaminase or (c) be transported to the mitochondrial matrix, oxidized and decarboxylated by the pyruvate dehydrogenase forming the two carbon intermediate Acetyl-CoA which can enter the TCA cycle. The oxidation of these substrates is coupled with ADP phosphorylation via the electron transport chain to form ATP. Abbreviations: TCA, tricarboxylic acid; GLUT, glucose transporter; MCT, monocarboxylate transporter; ALT, alanine transaminase; LDH, lactate dehydrogenase; PFK, phosphofructokinase; TFP, trifunctional protein.
